AHSG (alpha-2-HS-glycoprotein)
Signalling relations curated in SPIKE. Organism: Homo sapiens.

- Interacts with: PTK2B (Y2H) [PMID 18624398]; ABL1 [PMID 17474147]; MTTP [PMID 17474147]; GRB2 (Y2H) [PMID 18624398]